RHEA:85547: (8R,9S)-8,9-epoxydauca-4(11)ene-8-oate + reduced [NADPH--hemoprotein reductase] + O2 = aspterrate + oxidized [NADPH--hemoprotein reductase] + H2O + H(+)

Left side:
- (8R,9S)-8,9-epoxydauca-4(11)ene-8-oate: CHEBI:234454; formula C15H21O3, charge -1; SMILES CC(C)=C1CC[C@]2(C)C[C@@H]3O[C@]3(C(=O)[O-])CC[C@@H]12
- reduced [NADPH--hemoprotein reductase]: GENERIC:11964; reactive part FMNH2 (CHEBI:57618)
- O2 [dioxygen]: CHEBI:15379; formula O2, charge 0; SMILES O=O
Right side:
- aspterrate: CHEBI:234452; formula C15H21O4, charge -1; SMILES CC(C)=C1CC[C@]23CO[C@H](C2)[C@@](O)(C(=O)[O-])CC[C@@H]13
- oxidized [NADPH--hemoprotein reductase]: GENERIC:11965; reactive part FMN (CHEBI:58210)
- H2O [water]: CHEBI:15377; formula H2O, charge 0; SMILES O
- H(+) [hydron]: CHEBI:15378; formula H, charge 1; SMILES [H+]
Reaction SMILES (left to right): [H][C@@]12CC[C@@]3(C(=O)[O-])O[C@H]3C[C@@]1(C)CCC2=C(C)C.CC1=C(C)C=C2C(=C1)NC1=C(NC(=O)NC1=O)N2C[C@H](O)[C@H](O)[C@H](O)COP(=O)([O-])[O-].O=O>>[H][C@@]12CC[C@](O)(C(=O)[O-])[C@H]3C[C@]1(CCC2=C(C)C)CO3.CC1=C(C)C=C2C(=C1)/N=C1/C(=O)[N-]C(=O)N=C1N2C[C@H](O)[C@H](O)[C@H](O)COP(=O)([O-])[O-].[H]O[H].[H+]
Status: approved, chemically balanced.

Enzymes curated in Swiss-Prot (1 proteins, 1 organisms):
- Aspergillus terreus (strain NIH 2624 / FGSC A1156): astC, Cytochrome P450 monooxygenase astC (Q0CPG6; physiological direction left-to-right; experimental; PMID:29995859)

Literature: PMID:29995859
